vegf pdgf
Organism: Homo sapiens
Source: HPMR, functional category of intercellular communication
Parent category: receptor

Members (14):
- ALK, FLT1, FLT3, FLT4, KDR, LTK, MUSK, PDGFRA, PDGFRB, PTK7, ROS1, RYK, TEK, TIE1